dTDP-4-oxo-2,6-dideoxy-alpha-D-glucose (cpd04025) in ModelSEED biochemistry

formula C16H22N2O14P2, charge -2, mass 528.0; SMILES Cc1cn([C@H]2C[C@H](O)[C@@H](COP(=O)([O-])OP(=O)([O-])O[C@@H]3C[C@@H](O)C(=O)[C@@H](C)O3)O2)c(=O)[nH]c1=O; InChIKey AONILRCSLAIOQE-LREJFELKSA-L

Synonyms: dTDP-4-dehydro-2,6-dideoxy-alpha-D-glucose; dTDP-4-dehydro-2,6-dideoxy-alpha-D-threo-hexopyranose; dTDP-4-oxo-2,6-dideoxy-D-glucose

KEGG C11922; MetaCyc CPD-13381; ChEBI 84537

Formed in:
- dTDP-4-oxo-2,3,6-trideoxy-D-glucose => dTDP-4-oxo-2,6-dideoxy-alpha-D-glucose (rxn15871)
- NADP + dTDP-D-olivose <=> NADPH + H+ + dTDP-4-oxo-2,6-dideoxy-alpha-D-glucose (rxn23252, EC 1.1.1.-)
- NADP + dTDP-beta-D-oliose <=> NADPH + H+ + dTDP-4-oxo-2,6-dideoxy-alpha-D-glucose (rxn23255, EC 1.1.1.-)
- NADPH + H+ + dTDP-3,4-dioxo-2,6-dideoxy-D-glucose <=> NADP + dTDP-4-oxo-2,6-dideoxy-alpha-D-glucose (rxn39505, EC 1.1.1.384)
- NADPH + H+ + dTDP 1-ester with (6R)-5,6-dihydro-4-hydroxy-6-methyl-5-oxo-2H-pyran <=> NADP + dTDP-4-oxo-2,6-dideoxy-alpha-D-glucose (rxn39719)
- dTDP-D-olivose => 2 H+ + dTDP-4-oxo-2,6-dideoxy-alpha-D-glucose (rxn39721)
Consumed in:
- dTDP-4-oxo-2,6-dideoxy-alpha-D-glucose => 2 H+ + dTDP-3,4-dioxo-2,6-dideoxy-D-glucose (rxn03815)
- dTDP-4-oxo-2,6-dideoxy-alpha-D-glucose <=> dTDP-4-oxo-2,6-dideoxy-L-glucose (rxn03816, EC 5.1.3.-)
- dTDP-4-oxo-2,6-dideoxy-alpha-D-glucose + NAD-P-OR-NOP <=> H+ + dTDP 1-ester with (6R)-5,6-dihydro-4-hydroxy-6-methyl-5-oxo-2H-pyran + NADH-P-OR-NOP (rxn22871, EC 1.17.1.-)
- dTDP-4-oxo-2,6-dideoxy-alpha-D-glucose <=> dTDP-4-dehydro-2,6-dideoxy-beta-L-galactose (rxn23253, EC 5.1.3.-)
- S-Adenosyl-L-methionine + dTDP-4-oxo-2,6-dideoxy-alpha-D-glucose <=> S-Adenosyl-homocysteine + H+ + dTDP-(2R,4S,6S)-4,6-dihydroxy-2,4-dimethyloxan-3-one (rxn23256, EC 2.1.1.-)
- NAD + dTDP-4-oxo-2,6-dideoxy-alpha-D-glucose <=> NADH + H+ + dTDP 1-ester with (6R)-5,6-dihydro-4-hydroxy-6-methyl-5-oxo-2H-pyran (rxn37161, EC 1.17.1.-)
- dTDP-4-oxo-2,6-dideoxy-alpha-D-glucose <=> dTDP-4-oxo-2,6-dideoxy-L-mannose (rxn39915)
- 2 H+ + dTDP-4-oxo-2,6-dideoxy-alpha-D-glucose + 2 Reduced-ferredoxins <=> H2O + dTDP-4-oxo-2,3,6-trideoxy-D-glucose + 2 Oxidized-ferredoxins (rxn45267, EC 4.2.1.164)
- dTDP-4-oxo-2,6-dideoxy-alpha-D-glucose <=> dTDP-4-dehydro-2,6-dideoxy-alpha-L-glucose (rxn46733)
- 2 H+ + dTDP-4-oxo-2,6-dideoxy-alpha-D-glucose + 2 reduced [2Fe-2S]-[ferredoxin] <=> H2O + dTDP-4-oxo-2,3,6-trideoxy-D-glucose + 2 oxidized [2Fe-2S]-[ferredoxin] (rxn52753)
- dTDP-4-oxo-2,6-dideoxy-alpha-D-glucose + Reduced flavodoxin <=> H2O + H+ + Oxidized flavodoxin + dTDP-4-oxo-2,3,6-trideoxy-D-glucose (rxn52769)